# The Transmembrane Peptide-Chondroitin Sulphate‑Gold Nanoparticle (TAT-CS@Au) Family (TC 1.D.202)

Transporter Classification Database family. Class 1: Channels/Pores; subclass 1.D: Non-Ribosomally Synthesized Channels.

The Transmembrane Peptide-Chondroitin Sulphate‑Gold Nanoparticle (TAT-CS@Au) Family A transmembrane peptide-chondroitin sulphate‑gold nanoparticle (TAT-CS@Au) delivery system has been created, and its activity as an anti-Alzheimer's disease (AD) drug has been considered (Feng et al. 2023). TAT-CS@Au nanoparticles were made, and possible mechanisms were examined. TAT-CS@Au exhibited excellent cellular uptake and transport capacities, effectively inhibited the accumulation of Abeta(1-40,); it reduced Abeta(1-40)-induced apoptosis in SH-SY5Y cells, and reduced oxidative stress damage and cholinergic injury induced by Abeta(1-40) by regulating intracellular concentrations of reactive oxygen species (ROS), malondialdehyde (MDA), glutathione peroxidase (GSH-Px), and acetylcholine (ACh). Western blotting results demonstrated that TAT-CS@Au inhibited aberrant tau phosphorylation (Ser199, Thr205, Ser404, and Ser396) through GSK3beta inactivation. TAT-CS@Au decreased the levels of inflammatory factors, specifically TNF-alpha, IL-6, and IL-1beta, by inhibiting NF-kappaB nuclear translocation by activating MAPK signalling pathways. These results indicate that TAT-CS@Au exhibits excellent transmembrane abilities, inhibits Abeta(1-40) accumulation, antagonises oxidative stress, reduces aberrant tau phosphorylation, and suppresses the expression of inflammatory factors. TAT-CS@Au may be a multi-target anti-AD drug with good cell permeability, providing new insights into the design and research of anti-AD therapeutics.